Reaction class: O1a-O2b:*-P1b:C1b-C1b; O2b-O1a:P1b-*:C1c-C1c; P1b-P1b:O2b+*-*+O2b:O1c+O1c+O1c-O1c+O1c+O1c
KEGG reaction class RC00536 (atom-type changes at the reaction centre, the different atoms and the matched atoms)

Substrate-product pairs
- 3-Phospho-D-glycerate / 2-Phospho-D-glycerate

Reactions
- 2-Phospho-D-glycerate <=> 3-Phospho-D-glycerate (R01518)

Pathways
- Glycolysis / Gluconeogenesis (rn00010)
- Glycine, serine and threonine metabolism (rn00260)
- Methane metabolism (rn00680)
- Metabolic pathways (rn01100)
- Biosynthesis of secondary metabolites (rn01110)
- Microbial metabolism in diverse environments (rn01120)
- Carbon metabolism (rn01200)
- Biosynthesis of amino acids (rn01230)

Orthologs
- 2,3-bisphosphoglycerate-dependent phosphoglycerate mutase [EC:5.4.2.11] (K01834)
- bisphosphoglycerate/phosphoglycerate mutase [EC:5.4.2.4 5.4.2.11] (K01837)
- 2,3-bisphosphoglycerate-independent phosphoglycerate mutase [EC:5.4.2.12] (K15633)
- 2,3-bisphosphoglycerate-dependent phosphoglycerate mutase [EC:5.4.2.11] (K15634)
- 2,3-bisphosphoglycerate-independent phosphoglycerate mutase [EC:5.4.2.12] (K15635)
